ARID3A (AT rich interactive domain 3A (BRIGHT-like))
Signalling relations curated in SPIKE. Organism: Homo sapiens.

- Upstream: TP53 activates (+) ARID3A by transcription regulation. Automated transfer [Riley 2008, PMID 18431400]
- Downstream: ARID3A regulates (effect not stated) IGHV1-69 by transcription regulation [Goebel 2002, PMID 12193717]
- Downstream: ARID3A regulates (effect not stated) IGHV3-23 by transcription regulation [Goebel 2002, PMID 12193717]
- Interacts with: ID1 [PMID 18583319]; E2F2 [PMID 15017387]; E2F4 [PMID 15017387]; E2F1 [PMID 9780002]; UBE2E3 [PMID 15017387]; GTF2I [PMID 16738337]; TFDP1 [PMID 9780002]; TP53 [PMID 15017387]; BTK [PMID 15203319]; SP100 [PMID 10921892, 15017387]